Relations of Homo sapiens ME3 in KEGG, through Pathway Commons
Pathway Commons derived these pairs by rule from the database's reactions. Any PMIDs belong to those reactions, and may not test the pair.

ME3 catalyses a step that follows the step catalysed by DDO; KYAT3; NIT2; NPL.